Target: granzyme B
Class: enzyme
Family: S1: Chymotrypsin
Genes: human GZMB; mouse Gzmb; rat Gzmb

Ligands:
1. compound 20 [PMID:12127536] (inhibitor, inhibition; pKi 8.1; human; PMID 12127536)